Flavosativaside (cpd02492) in ModelSEED biochemistry

formula C27H30O15, charge 0, mass 593.0; SMILES O=c1cc(-c2ccc(O)cc2)oc2c([C@@H]3O[C@H](CO)[C@@H](O)[C@H](O)[C@H]3O[C@@H]3O[C@H](CO)[C@@H](O)[C@H](O)[C@H]3O)c(O)cc(O)c12; InChIKey FYTOTHFWELWOCG-OAFKVUNRSA-N

Synonyms: (1S)-1,5-anhydro-2-O-beta-D-glucopyranosyl-1-[5-hydroxy-2-(4-hydroxyphenyl)-7-oxido-4-oxo-4H-chromen-8-yl]-D-glucitol; 2''-O-Glucosylvitexin; Vitexin 2''-O-beta-D-glucoside; vitexin 2''-O-beta-D-glucoside; vitexin 2''-O-beta-D-glucoside anion

KEGG C04024; MetaCyc VITEXIN-2-O-BETA-D-GLUCOSIDE; ChEBI 57842

Consumed in:
- UDP + Flavosativaside => UDP-glucose + H+ + Vitexin (rxn02544, EC 2.4.1.105)
- UDP + Flavosativaside => H+ + Vitexin + UDP-GLUCOSE (rxn27442, EC 2.4.1.105)